N(7)-methylguanine-tRNA biosynthesis in Wolinella succinogenes (strain ATCC 29543 / DSM 1740 / CCUG 13145 / JCM 31913 / LMG 7466 / NCTC 11488 / FDC 602W) (Vibrio succinogenes)

Class: tRNA modification

Member: tRNA (guanine-N(7)-)-methyltransferase, gene trmB (WS0145), UniProt Q7MST9, EC 2.1.1.33
  guanosine(46) in tRNA + S-adenosyl-L-methionine = N(7)-methylguanosine(46) in tRNA + S-adenosyl-L-homocysteine [RHEA:42708]
  Function: Catalyzes the formation of N(7)-methylguanine at position 46 (m7G46) in tRNA.
  Evidence for the pathway: by sequence model
